EC 4.3.1.15: Diaminopropionate ammonia-lyase (BRENDA)
Reaction: 2,3-Diaminopropanoate + H2O = pyruvate + 2 NH3
Class: Lyases > Carbon-nitrogen lyases > Ammonia-lyases
Synonyms: Diaminopropionatase, alpha,beta-Diaminopropionate ammonia-lyase, L-Diaminopropionate ammonia-lyase, ammonia-lyase, diaminopropionate, DAP ammonia-lyase, 2,3-Diaminopropionate:ammonia-lyase, diaminopropionate ammonia-lyase, DAPAL, diaminopropionate ammonia lyase, sDAPAL, ygeX, STM1002, EcDAPAL, DpaL
BRENDA pathways: purine metabolism; serine metabolism
KEGG pathways: Biosynthesis of secondary metabolites; Glycine, serine and threonine metabolism

Protein in Salmonella enterica subsp. enterica serovar Typhimurium: studied in [Nagasawa 1988]; recombinant enzyme, expression in Escherichia coli [Khan 2003]; PU011, produces enzyme when grown on minimal medium containing 2,3-diaminoproprionic acid [Rupesh 2002]; PU011 [Rupesh 2007]; dpaL (P40817) [Kalyani 2012, Deka 2018]
Natural substrates and products in Salmonella enterica subsp. enterica serovar Typhimurium: the enzyme is induced only by L-2,3-diaminopropionate or D-2,3-diaminopropanoate [Nagasawa 1988]
Substrates and products in Salmonella enterica subsp. enterica serovar Typhimurium: D-2,3-Diaminopropanoate + H2O -> Pyruvate + NH3 [Nagasawa 1988]; D-serine -> pyruvate + NH3 [Nagasawa 1988, Kalyani 2012]; L-2,3-Diaminopropanoate + H2O -> Pyruvate + NH3 [Nagasawa 1988, Rupesh 2002]; L-serine -> pyruvate + NH3 [Nagasawa 1988, Khan 2003]; D-serine + H2O -> pyruvate + NH3 [Khan 2003]; DL-2,3-diaminopropanoate + H2O -> pyruvate + NH3 [Khan 2003]; 2-[5-amino-2-(4-fluoro-phenyl)-6-oxo-6H-pyrimidin-1-yl]-N-(1-benzyl-2-oxo-2-thiazol-2-yl-ethyl)-acetamide + H2O -> ? [Rupesh 2002]; 2,3-diaminopropanoate + H2O -> pyruvate + NH3 (precursor of a neurotoxin in Lathyrus sativus seed extracts) [Rupesh 2007]; D-2,3-diaminopropanoate + 2 H2O -> pyruvate + 2 NH3 [Kalyani 2012]; DL-2,3-diaminopropanoate + 2 H2O -> pyruvate + 2 NH3 [Kalyani 2012]; L-2,3-diaminopropanoate + 2 H2O -> pyruvate + 2 NH3 [Kalyani 2012]; L-cysteine -> ? [Kalyani 2012]; D-2,3-diaminopropanoate + H2O -> pyruvate + 2 NH3 (the enzyme degrades both the D and L forms of diaminopropionic acid. A phosphate group is located in the active site of the enzyme and expulsion of this phosphate is probably essential to bring Asp125 to a conformation suitable for proton abstraction from the substrate) [Deka 2018]; L-2,3-diaminopropanoate + H2O -> pyruvate + 2 NH3 (the enzyme degrades both the D and L forms of diaminopropionic acid. A phosphate group is located in the active site of the enzyme and expulsion of this phosphate is probably essential to bring Asp125 to a conformation suitable for proton abstraction from the substrate) [Deka 2018]
Cofactors in Salmonella enterica subsp. enterica serovar Typhimurium: pyridoxal 5'-phosphate (contains 2 mol of pyridoxal 5'-phosphate per mol of enzyme) [Nagasawa 1988]; pyridoxal 5'-phosphate [Khan 2003, Kalyani 2012]; pyridoxal 5'-phosphate (dependent on. Pyridoxal 5'-phosphate is covalently attached to Lys78 via a Schiff base linkage in the cleft between large and a small domain of the protomer) [Deka 2018]
Metals and ions in Salmonella enterica subsp. enterica serovar Typhimurium: KCl (addition of increasing concentrations (higher than 10 mM) enhances the activity by 10fold) [Kalyani 2012]; NaCl (addition of increasing concentrations enhances the activity by 2fold) [Kalyani 2012]; K+ (higher activity of the enzyme in the presence of K+ when compared to Na+) [Deka 2018]; Na+ (higher activity of the enzyme in the presence of K+ when compared to Na+) [Deka 2018]
Inhibitors (-) in Salmonella enterica subsp. enterica serovar Typhimurium: AgNO3 [Nagasawa 1988]; benzylamine [Nagasawa 1988]; CuSO4 [Nagasawa 1988]; cysteamine [Nagasawa 1988]; D-Ala [Nagasawa 1988]; D-cycloserine [Nagasawa 1988]; D-penicillamine [Nagasawa 1988]; ethanolamine [Nagasawa 1988]; ethylamine [Nagasawa 1988]; HgCl2 [Nagasawa 1988]; hydroxylamine [Nagasawa 1988]; L-2,4-diaminobutanoate [Nagasawa 1988]; L-Ala [Nagasawa 1988]; L-cysteine [Nagasawa 1988]; L-Penicillamine [Nagasawa 1988]; methylamine [Nagasawa 1988]; PCMB [Nagasawa 1988]; phenylhydrazine [Nagasawa 1988]; Propylamine [Nagasawa 1988]; Semicarbazide [Nagasawa 1988]
KM in Salmonella enterica subsp. enterica serovar Typhimurium: 0.12 mM for L-2,3-diaminopropanoate [Nagasawa 1988]; 0.27 mM for D-2,3-diaminopropanoate [Nagasawa 1988]; 0.43 mM for D-Ser [Nagasawa 1988]; 1 mM for L-2,3-diaminopropanoate [Nagasawa 1988]; 6.7 mM for L-Ser [Nagasawa 1988]; 0.285 mM for D-serine (pH 7.5, 37°C) [Khan 2003]; 0.33 mM for DL-2,3-diaminopropanoate (pH 7.5, 37°C) [Khan 2003]; 7.33 mM for L-serine (pH 7.5, 37°C) [Khan 2003]; 0.685 mM for 2-[5-Amino-2-(4-fluoro-phenyl)-6-oxo-6H-pyrimidin-1-yl]-N-(1-benzyl-2-oxo-2-thiazol-2-yl-ethyl)-acetamide (pH 8.0, 28°C) [Rupesh 2002]; 0.74 mM for 2,3-Diaminopropionate (wild type enzyme, 0.680 using Lathyrus sativus seed extracts as substrate) [Rupesh 2007]; 0.741 mM for 2,3-Diaminopropionate (recombinant enzyme, 0.683 using Lathyrus sativus seed extracts as substrate) [Rupesh 2007]; 0.014 mM for DL-2,3-diaminopropanoate (pH 7.4, 30°C, mutant C271V sDAPL) [Kalyani 2012]; 0.246 mM for L-2,3-diaminopropanoate (pH 7.4, 30°C, sDAPL) [Kalyani 2012]; 0.279 mM for DL-2,3-diaminopropanoate (pH 7.4, 30°C, untagged sDAPL) [Kalyani 2012]; 0.282 mM for D-2,3-diaminopropanoate (pH 7.4, 30°C, sDAPL) [Kalyani 2012]; 0.284 mM for L-cysteine (pH 7.4, 30°C, mutant T385D sDAPL) [Kalyani 2012]; 0.293 mM for D-2,3-diaminopropanoate (pH 7.4, 30°C, mutant D194S sDAPL) [Kalyani 2012]; 0.3 mM for DL-2,3-diaminopropanoate (pH 7.4, 30°C, sDAPL) [Kalyani 2012]; 0.3 mM for L-2,3-diaminopropanoate (pH 7.4, 30°C, mutant D125S sDAPL) [Kalyani 2012]; 0.33 mM for D-serine (pH 7.4, 30°C, sDAPL) [Kalyani 2012]; 0.346 mM for D-2,3-diaminopropanoate (pH 7.4, 30°C, mutant D125S sDAPL) [Kalyani 2012]; 0.375 mM for D-serine (pH 7.4, 30°C, mutant T385S sDAPL) [Kalyani 2012]; 0.378 mM for L-2,3-diaminopropanoate (pH 7.4, 30°C, mutant D194S sDAPL) [Kalyani 2012]; 0.382 mM for DL-2,3-diaminopropanoate (pH 7.4, 30°C, mutant T385S sDAPL) [Kalyani 2012]; 0.412 mM for L-2,3-diaminopropanoate (pH 7.4, 30°C, mutant D125E sDAPL) [Kalyani 2012]; 0.43 mM for DL-2,3-diaminopropanoate (pH 7.4, 30°C, mutant C299V sDAPL) [Kalyani 2012]; 0.52 mM for DL-2,3-diaminopropanoate (pH 7.4, 30°C, mutant T385D sDAPL) [Kalyani 2012]; 0.6 mM for D-serine (pH 7.4, 30°C, mutant T385D sDAPL) [Kalyani 2012]; 0.24 mM for L-2,3-diaminopropanoate (pH 7.5, 37°C) [Deka 2018]; 0.28 mM for D-2,3-diaminopropanoate (pH 7.5, 37°C) [Deka 2018]
kcat in Salmonella enterica subsp. enterica serovar Typhimurium: 2 s-1 for L-cysteine (pH 7.4, 30°C, mutant T385D sDAPL) [Kalyani 2012]; 2.67 s-1 for L-2,3-diaminopropanoate (pH 7.4, 30°C, mutant D194S sDAPL) [Kalyani 2012]; 5.17 s-1 for D-serine (pH 7.4, 30°C, sDAPL) [Kalyani 2012]; 7.83 s-1 for D-2,3-diaminopropanoate (pH 7.4, 30°C, mutant D125S sDAPL) [Kalyani 2012]; 10.5 s-1 for D-serine (pH 7.4, 30°C, mutant T385S sDAPL) [Kalyani 2012]; 20.83 s-1 for L-2,3-diaminopropanoate (pH 7.4, 30°C, mutant D125E sDAPL) [Kalyani 2012]; 26 s-1 for D-2,3-diaminopropanoate (pH 7.4, 30°C, mutant D194S sDAPL) [Kalyani 2012]; 34 s-1 for DL-2,3-diaminopropanoate (pH 7.4, 30°C, mutant C271V sDAPL) [Kalyani 2012]; 34.17 s-1 for D-serine (pH 7.4, 30°C, mutant T385D sDAPL) [Kalyani 2012]; 37.33 s-1 for L-2,3-diaminopropanoate (pH 7.4, 30°C, mutant D125S sDAPL) [Kalyani 2012]; 42 s-1 for DL-2,3-diaminopropanoate (pH 7.4, 30°C, mutant T385D sDAPL) [Kalyani 2012]; 42.83 s-1 for L-2,3-diaminopropanoate (pH 7.4, 30°C, sDAPL) [Kalyani 2012]; 51.67 s-1 for DL-2,3-diaminopropanoate (pH 7.4, 30°C, mutant T385S sDAPL) [Kalyani 2012]; 57 s-1 for DL-2,3-diaminopropanoate (pH 7.4, 30°C, mutant C299V sDAPL) [Kalyani 2012]; 60.17 s-1 for DL-2,3-diaminopropanoate (pH 7.4, 30°C, sDAPL) [Kalyani 2012]; 69.17 s-1 for DL-2,3-diaminopropanoate (pH 7.4, 30°C, untagged sDAPL) [Kalyani 2012]; 375.8 s-1 for D-2,3-diaminopropanoate (pH 7.4, 30°C, sDAPL) [Kalyani 2012]; 42.5 s-1 for D-2,3-diaminopropanoate (pH 7.5, 37°C) [Deka 2018]; 43.3 s-1 for L-2,3-diaminopropanoate (pH 7.5, 37°C) [Deka 2018]
kcat/KM in Salmonella enterica subsp. enterica serovar Typhimurium: 151.7 mM-1 s-1 for D-2,3-diaminopropanoate (pH 7.5, 37°C) [Deka 2018]; 180.4 mM-1 s-1 for L-2,3-diaminopropanoate (pH 7.5, 37°C) [Deka 2018]
Specific activity in Salmonella enterica subsp. enterica serovar Typhimurium: 46.9 µmol/min/mg [Nagasawa 1988]; 0.27 µmol/min/mg (pH 7.5, 37°C, apoenzyme) [Khan 2003]; 191 µmol/min/mg (pH 7.5, 37°C, holoenzyme) [Khan 2003]; 0.346 µmol/min/mg (of the recombinant enzyme in crude extracts) [Rupesh 2007]; 0.351 µmol/min/mg (of the wild type enzyme in crude extracts) [Rupesh 2007]
Localisation in Salmonella enterica subsp. enterica serovar Typhimurium: soluble [Khan 2003]
Variants in Salmonella enterica subsp. enterica serovar Typhimurium: C271V (Km for DL-DAP is 47fold higher compared to wild-type and kcat decreased by 1.5fold compared to wild-type.In contrast to wild-type C271V sDAPAL exhibits only 2fold stimulation in activity even when a high concentration of KCl is used) [Kalyani 2012]; C299V (kcat and Km for DL-DAP are similar to wild-type) [Kalyani 2012]; D125E (mutant does not show any activity with D-DAP at all) [Kalyani 2012]; D125S (kcat value in mutant is reduced by 5.4fold for D-DAP compared to wild-type) [Kalyani 2012]; D194P (mutant does not show any activity with either L-DAP or D-DAP. Kd for D-DAP shows a 5fold increase in mutant compared to wild-type. L-DAP does not bind at all to mutant D194P) [Kalyani 2012]; D194S (mutant exhibits an 16fold decrease in kcat with L-DAP whereas activity with D-DAP is reduced only by factor 1.7 compared to wild-type) [Kalyani 2012]; T385D (kcat value with DL-DAP as substrate is 69% of wild-type. Km value for D-Ser doubled in T385D mutant whereas the kcat value increased by 7fold) [Kalyani 2012]; T385S (kcat value with DL-DAP as substrate is 86% of wild-type. Mutant exhibits a 2fold higher Kcat with D-Ser compared to wild-type) [Kalyani 2012]; C271V (mutation results in a 47fold increase in Km and 1.5fold reduction in Kcat with respect to the wild type enzyme when DL-2,3-diaminopropanoate is used as substrate) [Deka 2018]; C299V (mutation does not effect the activity) [Deka 2018]
Subunits in Salmonella enterica subsp. enterica serovar Typhimurium: dimer (2 * 44000, SDS-PAGE) [Nagasawa 1988]; x * 44000, SDS-PAGE [Khan 2003]; x * 43000, SDS-PAGE [Rupesh 2002]; dimer (the enzyme is active as a dimer, it has a tendency to form a higher oligomer at high concentrations) [Deka 2018]
Molecular weight in Salmonella enterica subsp. enterica serovar Typhimurium: 44000 Da (2 * 44000, SDS-PAGE) [Nagasawa 1988]; 89000 Da (equilibrium ultracentrifugation) [Nagasawa 1988]; 96000 Da (gel filtration) [Nagasawa 1988]; 44000 Da (x * 44000, SDS-PAGE) [Khan 2003]; 43000 Da (x * 43000, SDS-PAGE) [Rupesh 2002]; 43000 Da (SDS-PAGE of wild type and recombinant protein) [Rupesh 2007]; 45220 Da (MALDI-TOF mass spectrometry) [Deka 2018]
pH optimum in Salmonella enterica subsp. enterica serovar Typhimurium: 7.8-8 [Nagasawa 1988]; 8 (sharp) [Rupesh 2002]; 8 [Rupesh 2007]; 7.4 (assay at) [Kalyani 2012]; 7.5 (assay at) [Deka 2018]
pH range in Salmonella enterica subsp. enterica serovar Typhimurium: 6-11 (drastic reduction in activity above pH 11, below pH 6) [Rupesh 2002]; 6-10 [Rupesh 2007]
Temperature optimum in Salmonella enterica subsp. enterica serovar Typhimurium: 45 °C [Rupesh 2007]; 30 °C (assay at) [Kalyani 2012]; 37 °C (assay at) [Deka 2018]
Temperature range in Salmonella enterica subsp. enterica serovar Typhimurium: 45 °C [Rupesh 2007]
Thermal stability in Salmonella enterica subsp. enterica serovar Typhimurium: 50 °C (pH 7.0, 10 min, stable below) [Nagasawa 1988]; 55 °C (pH 7.0, 10 min, 50% loss of activity) [Nagasawa 1988]; 60 °C (pH 7.0, 10 min, 90% loss of activity) [Nagasawa 1988]; 45 °C (stable up to) [Rupesh 2002]; 59 °C (Tm-value) [Deka 2018]
Storage in Salmonella enterica subsp. enterica serovar Typhimurium: -20°C, 50% v/v glycerol, 10 mM potassium phosphate, pH 7.0, 0.01 mM pyridoxal 5'-phosphate, 0.1 mM dithiothreitol, 0.1 mM Na2EDTA, stable for at least 2 months [Nagasawa 1988]
Crystal structure in Salmonella enterica subsp. enterica serovar Typhimurium: microbatch method, the three-dimensional X-ray crystal structure of the enzyme is determined at 2.5 A resolution [Deka 2018]
Cloning in Salmonella enterica subsp. enterica serovar Typhimurium: expression in Escherichia coli PU018 [Rupesh 2007]; expressed in Escherichia coli as a His-tagged fusion protein [Kalyani 2012]
Purification in Salmonella enterica subsp. enterica serovar Typhimurium: partial [Rupesh 2002]; Ni-NTA chromatography [Kalyani 2012]
Renaturation in Salmonella enterica subsp. enterica serovar Typhimurium: about 60% reconstitution of apoenzyme by addition of pyridoxal 5'-phosphate [Khan 2003]
Application in Salmonella enterica subsp. enterica serovar Typhimurium: medicine (nonvirulent Salmonella typhimurium PU011 can be used for the production of the enzyme to detoxify the neurotoxin 3-oxalyl and 2,3-dioxalyl diaminopropionate) [Rupesh 2007]
Names used in Salmonella enterica subsp. enterica serovar Typhimurium: DAPAL [Rupesh 2007, Deka 2018]; diaminopropionate ammonia-lyase [Rupesh 2007]; diaminopropionate ammonia lyase [Kalyani 2012, Deka 2018]; sDAPAL [Kalyani 2012]

Protein in Escherichia coli: studied in [Rajaram 2003]; recombinant enzyme [Khan 2003]; ygeX (P66899) [Kalyani 2012, Bisht 2012, Deka 2018]
Substrates and products in Escherichia coli: D-serine + H2O -> pyruvate + NH3 [Khan 2003]; DL-2,3-diaminopropanoate + H2O -> pyruvate + NH3 [Khan 2003]; L-serine -> pyruvate + NH3 [Khan 2003]; D-2,3-Diaminopropanoate + H2O -> Pyruvate + NH3 [Bisht 2012]; L-2,3-Diaminopropanoate + H2O -> Pyruvate + NH3 [Bisht 2012]; D-2,3-diaminopropanoate + H2O -> pyruvate + 2 NH3 [Deka 2018]; L-2,3-diaminopropanoate + H2O -> pyruvate + 2 NH3 [Deka 2018]
Cofactors in Escherichia coli: pyridoxal 5'-phosphate [Khan 2003, Kalyani 2012, Bisht 2012]; pyridoxal 5'-phosphate (dependent on) [Deka 2018]
KM in Escherichia coli: 0.17 mM for DL-2,3-diaminopropanoate (pH 7.5, 37°C) [Khan 2003]; 0.72 mM for D-serine (pH 7.5, 37°C) [Khan 2003]; 6.3 mM for L-serine (pH 7.5, 37°C) [Khan 2003]; 0.03 mM for L-2,3-diaminopropanoate (wild-type, pH and temperature not specified in the publication) [Bisht 2012]; 0.05 mM for D-2,3-diaminopropanoate (wild-type, pH and temperature not specified in the publication) [Bisht 2012]; 0.57 mM for L-2,3-diaminopropanoate (mutant D120N, pH and temperature not specified in the publication) [Bisht 2012]; 11.5 mM for L-2,3-diaminopropanoate (mutant D189N, pH and temperature not specified in the publication) [Bisht 2012]; 12.9 mM for D-2,3-diaminopropanoate (mutant D189N, pH and temperature not specified in the publication) [Bisht 2012]; 0.02 mM for L-2,3-diaminopropanoate (pH 7.5, 37°C, mutant enzyme C291S) [Deka 2018]; 0.03 mM for D-2,3-diaminopropanoate (pH 7.5, 37°C, mutant enzyme C291S) [Deka 2018]; 0.04 mM for L-2,3-diaminopropanoate (pH 7.5, 37°C, mutant enzyme C265S) [Deka 2018]; 0.11 mM for L-2,3-diaminopropanoate (pH 7.5, 37°C, wild-type enzyme) [Deka 2018]; 0.13 mM for D-2,3-diaminopropanoate (pH 7.5, 37°C, mutant enzyme C265S) [Deka 2018]; 0.17 mM for D-2,3-diaminopropanoate (pH 7.5, 37°C, wild-type enzyme) [Deka 2018]
kcat in Escherichia coli: 0.18 s-1 for L-2,3-diaminopropanoate (mutant D189N, pH and temperature not specified in the publication) [Bisht 2012]; 0.35 s-1 for D-2,3-diaminopropanoate (mutant D189N, pH and temperature not specified in the publication) [Bisht 2012]; 3.05 s-1 for L-2,3-diaminopropanoate (mutant D120N, pH and temperature not specified in the publication) [Bisht 2012]; 24.6 s-1 for L-2,3-diaminopropanoate (wild-type, pH and temperature not specified in the publication) [Bisht 2012]; 44.58 s-1 for D-2,3-diaminopropanoate (wild-type, pH and temperature not specified in the publication) [Bisht 2012]; 1.7 s-1 for L-2,3-diaminopropanoate (pH 7.5, 37°C, mutant enzyme C265S) [Deka 2018]; 3.6 s-1 for D-2,3-diaminopropanoate (pH 7.5, 37°C, mutant enzyme C265S) [Deka 2018]; 7.8 s-1 for L-2,3-diaminopropanoate (pH 7.5, 37°C, mutant enzyme C291S) [Deka 2018]; 12.45 s-1 for D-2,3-diaminopropanoate (pH 7.5, 37°C, mutant enzyme C291S) [Deka 2018]; 19 s-1 for L-2,3-diaminopropanoate (pH 7.5, 37°C, wild-type enzyme) [Deka 2018]; 53.7 s-1 for D-2,3-diaminopropanoate (pH 7.5, 37°C, wild-type enzyme) [Deka 2018]
kcat/KM in Escherichia coli: 0.001 mM-1 s-1 for L-2,3-diaminopropanoate (mutant D189N, pH and temperature not specified in the publication) [Bisht 2012]; 0.0266 mM-1 s-1 for D-2,3-diaminopropanoate (mutant D189N, pH and temperature not specified in the publication) [Bisht 2012]; 5.35 mM-1 s-1 for L-2,3-diaminopropanoate (mutant D120N, pH and temperature not specified in the publication) [Bisht 2012]; 820 mM-1 s-1 for L-2,3-diaminopropanoate (wild-type, pH and temperature not specified in the publication) [Bisht 2012]; 890 mM-1 s-1 for D-2,3-diaminopropanoate (wild-type, pH and temperature not specified in the publication) [Bisht 2012]; 27.7 mM-1 s-1 for D-2,3-diaminopropanoate (pH 7.5, 37°C, mutant enzyme C265S) [Deka 2018]; 42.5 mM-1 s-1 for L-2,3-diaminopropanoate (pH 7.5, 37°C, mutant enzyme C265S) [Deka 2018]; 172.7 mM-1 s-1 for L-2,3-diaminopropanoate (pH 7.5, 37°C, wild-type enzyme) [Deka 2018]; 315.9 mM-1 s-1 for D-2,3-diaminopropanoate (pH 7.5, 37°C, wild-type enzyme) [Deka 2018]; 390 mM-1 s-1 for L-2,3-diaminopropanoate (pH 7.5, 37°C, mutant enzyme C291S) [Deka 2018]; 415 mM-1 s-1 for D-2,3-diaminopropanoate (pH 7.5, 37°C, mutant enzyme C291S) [Deka 2018]
Specific activity in Escherichia coli: 0.21 µmol/min/mg (pH 7.5, 37°C, apoenzyme) [Khan 2003]; 90.3 µmol/min/mg (pH 7.5, 37°C, holoenzyme) [Khan 2003]
Function in Escherichia coli: malfunction (deletion shows loss of growth on DL-DAP, confirming that ygeX is the locus encoding DAPAL. Inhibition by DL-DAP is rescued by transforming the strains with plasmids containing the ygeX gene encoding DAPAL or supplementing the medium with casamino acids) [Kalyani 2012]
Expression in Escherichia coli: down-regulated (low expression of ygeX gene is shown by RT-PCR) [Kalyani 2012]
Localisation in Escherichia coli: soluble [Khan 2003]
Variants in Escherichia coli: D120N (mutant shows no reaction with D-DAP, Km (L-DAP) increased compared to wild-type, kcat decreased) [Bisht 2012]; D189N (Km (D-DAP) and (L-DAP) increased compared to wild-type, kcat decreased) [Bisht 2012]; C265S (Tm-value of the mutant enzyme is 60°C, compared to 65°C for the wild-type enzyme. The activity of the C291S mutant is higher than that of C265S mutant) [Deka 2018]; C291S (Tm-value of the mutant enzyme is 68°C, compared to 65°C for the wild-type enzyme. The activity of the C291S mutant is higher than that of C265S mutant) [Deka 2018]
Subunits in Escherichia coli: dimer (2 * 43000, SDS-PAGE) [Khan 2003]; homodimer [Bisht 2012]
Molecular weight in Escherichia coli: 43000 Da (2 * 43000, SDS-PAGE) [Khan 2003]; 84000 Da (gel filtration) [Khan 2003]; 43300 Da (calculated from cDNA) [Bisht 2012]
pH optimum in Escherichia coli: 7.5 (assay at) [Bisht 2012, Deka 2018]
Temperature optimum in Escherichia coli: 37 °C (assay at) [Deka 2018]
Thermal stability in Escherichia coli: 60 °C (Tm-value of the mutant enzyme C265S) [Deka 2018]; 65 °C (Tm-value, wild-type enzyme) [Deka 2018]; 68 °C (Tm-value of the mutant enzyme C291S) [Deka 2018]
Crystal structure in Escherichia coli: crystal structure of DAPAL from Escherichia coli (EcDAPAL) in tetragonal and monoclinic forms at 2.0 and 2.2 A resolutions is shown [Bisht 2012]
Purification in Escherichia coli: recombinant enzyme [Rajaram 2003, Khan 2003]
Names used in Escherichia coli: DAPAL [Kalyani 2012, Deka 2018]; diaminopropionate ammonia lyase [Kalyani 2012, Deka 2018]; ygeX [Kalyani 2012]; EcDAPAL [Bisht 2012]
Organism in Escherichia coli: recombinant enzyme [Rajaram 2003]

Protein in Pseudomonas sp.: studied in [Rao 1974, Vijayalakshmi 1975]
Substrates and products in Pseudomonas sp.: D-2,3-Diaminopropanoate + H2O -> Pyruvate + NH3 [Rao 1974]; L-2,3-Diaminopropanoate + H2O -> Pyruvate + NH3 [Rao 1974, Vijayalakshmi 1975]; D-2,3-Diaminopropanoate + H2O -> Pyruvate + NH3 (only 12% of the activity with L-2,3-diaminopropanoate) [Vijayalakshmi 1975]
Cofactors in Pseudomonas sp.: pyridoxal 5'-phosphate (contains 1 mol of pyridoxal 5'-phosphate per mol of enzyme) [Vijayalakshmi 1975]; pyridoxal 5'-phosphate (Km: 0.025 mM) [Vijayalakshmi 1975]
Inhibitors (-) in Pseudomonas sp.: 2-Iodosylbenzoate [Vijayalakshmi 1975]; hydroxylamine [Vijayalakshmi 1975]; NaCN [Vijayalakshmi 1975]; NaHSO3 [Vijayalakshmi 1975]; NEM [Vijayalakshmi 1975]; PCMB [Vijayalakshmi 1975]; Semicarbazide [Vijayalakshmi 1975]
Specific activity in Pseudomonas sp.: 4 µmol/min/mg [Vijayalakshmi 1975]
Subunits in Pseudomonas sp.: dimer (2 * 45000, SDS-PAGE) [Vijayalakshmi 1975]
Molecular weight in Pseudomonas sp.: 45000 Da (2 * 45000, SDS-PAGE) [Vijayalakshmi 1975]; 80000 Da (gel filtration) [Vijayalakshmi 1975]
pH optimum in Pseudomonas sp.: 8 [Vijayalakshmi 1975]
Temperature optimum in Pseudomonas sp.: 40 °C [Vijayalakshmi 1975]
Thermal stability in Pseudomonas sp.: 45 °C (partial inactivation) [Vijayalakshmi 1975]
Application in Pseudomonas sp.: analysis (a specific enzymatic procedure for the determination of neurotoxic components, derivatives of L-2,3-diaminopropanoate with diaminopropanonate ammonia-lyase) [Rao 1974]

Protein in Salmonella enterica: dpaL (P40817) [Kalyani 2012]; dpaL (P40817) (the strain is generated from Salmonella enterica serovar typhimurium LT2) [Ernst 2016]
Natural substrates and products in Salmonella enterica: 2,3-diaminopropanoate + H2O -> pyruvate + 2 NH3 (specific role for the enzyme in degrading 2,3-diaminopropanoate to avoid metabolic stress) [Ernst 2016]
Substrates and products in Salmonella enterica: 2,3-diaminopropanoate + H2O -> pyruvate + 2 NH3 (diaminopropionate ammonia-lyase-dependent degradation of 2,3-diaminopropanoate to pyruvate proceeds through an unbound 2-aminoacrylate intermediate) [Ernst 2016]
Cofactors in Salmonella enterica: pyridoxal 5'-phosphate [Kalyani 2012]
Specific activity in Salmonella enterica: 4.9 µmol/min/mg (pH 8.0, 22°C) [Ernst 2016]
Function in Salmonella enterica: malfunction (deletion shows loss of growth on DL-DAP, confirming that STM1002 is the locus encoding DAPAL. Inhibition by DL-DAP is rescued by transforming the strains with plasmids containing the STM1002 gene encoding DAPAL or supplementing the medium with casamino acids) [Kalyani 2012]; metabolism (specific role for the enzyme in degrading 2,3-diaminopropanoate to avoid metabolic stress) [Ernst 2016]
Expression in Salmonella enterica: up-regulated (expression of dpaL and protein production are specifically induced in Salmonella enterica when exposed to 2,3-diaminopropanoate) [Ernst 2016]
pH optimum in Salmonella enterica: 8 (assay at) [Ernst 2016]
Temperature optimum in Salmonella enterica: 22 °C (assay at) [Ernst 2016]
Names used in Salmonella enterica: DAPAL [Kalyani 2012]; diaminopropionate ammonia lyase [Kalyani 2012]; STM1002 [Kalyani 2012]; DpaL [Ernst 2016]

Protein in Devosia riboflavina / Pseudomonas fluorescens / Streptomyces ruber: studied in [Nagasawa 1988]
Substrates and products in Devosia riboflavina / Pseudomonas fluorescens / Streptomyces ruber: D-2,3-Diaminopropanoate + H2O -> Pyruvate + NH3 [Nagasawa 1988]; L-2,3-Diaminopropanoate + H2O -> Pyruvate + NH3 [Nagasawa 1988]

Protein in Salmonella enterica subsp. enterica serovar Typhimurium ATCC 700720: dpaL (P40817) [Deka 2018]
Substrates and products in Salmonella enterica subsp. enterica serovar Typhimurium ATCC 700720: D-2,3-diaminopropanoate + H2O -> pyruvate + 2 NH3 (the enzyme degrades both the D and L forms of diaminopropionic acid. A phosphate group is located in the active site of the enzyme and expulsion of this phosphate is probably essential to bring Asp125 to a conformation suitable for proton abstraction from the substrate) [Deka 2018]; L-2,3-diaminopropanoate + H2O -> pyruvate + 2 NH3 (the enzyme degrades both the D and L forms of diaminopropionic acid. A phosphate group is located in the active site of the enzyme and expulsion of this phosphate is probably essential to bring Asp125 to a conformation suitable for proton abstraction from the substrate) [Deka 2018]

Protein in Salmonella enterica DM14828: dpaL (P40817) (the strain is generated from Salmonella enterica serovar typhimurium LT2) [Ernst 2016]
Natural substrates and products in Salmonella enterica DM14828: 2,3-diaminopropanoate + H2O -> pyruvate + 2 NH3 (specific role for the enzyme in degrading 2,3-diaminopropanoate to avoid metabolic stress) [Ernst 2016]
Substrates and products in Salmonella enterica DM14828: 2,3-diaminopropanoate + H2O -> pyruvate + 2 NH3 (diaminopropionate ammonia-lyase-dependent degradation of 2,3-diaminopropanoate to pyruvate proceeds through an unbound 2-aminoacrylate intermediate) [Ernst 2016]

Protein in Salmonella enterica subsp. enterica serovar Typhimurium PU011: PU011 [Rupesh 2007]
Substrates and products in Salmonella enterica subsp. enterica serovar Typhimurium PU011: 2,3-diaminopropanoate + H2O -> pyruvate + NH3 (precursor of a neurotoxin in Lathyrus sativus seed extracts) [Rupesh 2007]

References:
[Nagasawa 1988] Nagasawa, T.; Tanizawa, K.; Satoda, T.; Yamada, H. Diaminopropionate ammonia-lyase from Salmonella typhimurium. Purification and characterization of the crystalline enzyme and sequence determination of the pyridoxal 5'-phosphate binding peptide (1988), J. Biol. Chem., 263, 958-964.
[Rao 1974] Rao, D.R.; Hariharan, K.; Vijayalakshmi, K.R. A specific enzymatic procedure for the determination of neurotoxic components (derivatives of L-alpha,beta-diaminopropionic acid) in Lathyrus sativus (1974), J. Agric. Food Chem., 22, 1147-1149.
[Vijayalakshmi 1975] Vijayalakshmi, K.R.; Rao, D.R.; Rao, M.R.R. Studies on a 2,3-diaminopropionate:ammonia-lyase from a pseudomonad (1975), Hoppe-Seyler's Z. Physiol. Chem., 356, 193-201.
[Rajaram 2003] Rajaram, V.; Rajaganapathi, J.; Khan, F.; Savithri, H.S.; Murthy, M.R. Crystallization and preliminary X-ray diffraction studies on recombinant diaminopropionate ammonia lyase from Escherichia coli (2003), Acta Crystallogr. Sect. D, 59, 1668-1669.
[Khan 2003] Khan, F.; Jala, V.R.; Rao, N.A.; Savithri, H.S. Characterization of recombinant diaminopropionate ammonia-lyase from Escherichia coli and Salmonella typhimurium (2003), Biochem. Biophys. Res. Commun., 306, 1083-1088.
[Rupesh 2002] Rupesh, K.R.; PremKumar, P.L.; Kumar, V.V.S.; Jayachandran, S.S. Production of diamino propionic acid ammonia lyase by a new strain of Salmonella typhimurium PU011 (2002), BMC Microbiol., 2, 5.
[Rupesh 2007] Rupesh, K.R.; Padma, K.R.; Saravanan, P.; Jayachandran, S. Cloning, expression, and sequence analysis of diaminopropionate ammonia lyase gene from a nonvirulent Salmonella typhimurium PU011 (2007), Appl. Biochem. Biotechnol., 141, 161-174.
[Kalyani 2012] Kalyani, J.N.; Ramachandra, N.; Kachroo, A.H.; Mahadevan, S.; Savithri, H.S. Functional analysis of the genes encoding diaminopropionate ammonia lyase in Escherichia coli and Salmonella enterica serovar Typhimurium (2012), J. Bacteriol., 194, 5604-5612.
[Bisht 2012] Bisht, S.; Rajaram, V.; Bharath, S.R.; Kalyani, J.N.; Khan, F.; Rao, A.N.; Savithri, H.S.; Murthy, M.R. Crystal structure of Escherichia coli diaminopropionate ammonia-lyase reveals mechanism of enzyme activation and catalysis (2012), J. Biol. Chem., 287, 20369-20381.
[Deka 2018] Deka, G.; Bisht, S.; Savithri, H.S.; Murthy, M.R.N. Comparative structural and enzymatic studies on Salmonella typhimurium diaminopropionate ammonia lyase reveal its unique features (2018), J. Struct. Biol., 202, 118-128 .
[Ernst 2016] Ernst, D.C.; Anderson, M.E.; Downs, D.M. L-2,3-diaminopropionate generates diverse metabolic stresses in Salmonella enterica (2016), Mol. Microbiol., 101, 210-223 .